One subsystem of iEC1372_W3110, a genome-scale metabolic model of Escherichia coli str. K-12 substr. W3110: 60 reactions and 15 genes.
The model file names no subsystems; reactions are grouped by the subsystem or pathway that their identifiers have in BiGG, VMH, KEGG or MetaCyc, so a group may be only a fragment of its pathway.

- FAD + Stearoyl-CoA (n-C18:0CoA) <-> FADH2 + Trans-Octadec-2-enoyl-CoA in the cytosol. Acyl-CoA dehydrogenase (octadecanoyl-CoA), encoded by fadE.
- Octadecenoyl-CoA (n-C18:1CoA) <-> Trans-Octadec-2-enoyl-CoA in the cytosol. 3-cis-2-trans-enoyl-CoA isomerase (EC 5.3.3.8), encoded by fadB.
- (S)-3-Hydroxyoctadecanoyl-CoA <-> H2O + Trans-Octadec-2-enoyl-CoA in the cytosol. 3-hydroxyacyl-CoA dehydratase (3-hydroxyoctadecanoyl-CoA) (EC 4.2.1.134, 4.2.1.17), encoded by fadB or fadJ.
- Tetradecenoyl-CoA (n-C14:1CoA) <-> Trans-Tetradec-2-enoyl-CoA in the cytosol. 3-cis-2-trans-enoyl-CoA isomerase (EC 5.3.3.8), encoded by fadB.
- FAD + Tetradecanoyl-CoA (n-C14:0CoA) <-> FADH2 + Trans-Tetradec-2-enoyl-CoA in the cytosol. Acyl-CoA dehydrogenase (tetradecanoyl-CoA) (EC 1.3.99.3, 1.3.8.9, 1.3.99.-, 1.3.3.6, 1.3.8.8, 1.3.8.7), encoded by fadE.
- (S)-3-Hydroxytetradecanoyl-CoA <-> H2O + Trans-Tetradec-2-enoyl-CoA in the cytosol. 3-hydroxyacyl-CoA dehydratase (3-hydroxytetradecanoyl-CoA) (EC 4.2.1.17, 4.2.1.74), encoded by fadB or fadJ.
- Hexadecenoyl-CoA (n-C16:1CoA) <-> Trans-Hexadec-2-enoyl-CoA in the cytosol. 3-cis-2-trans-enoyl-CoA isomerase (EC 5.3.3.8), encoded by fadB.
- FAD + Palmitoyl-CoA (n-C16:0CoA) <-> FADH2 + Trans-Hexadec-2-enoyl-CoA in the cytosol. Acyl-CoA dehydrogenase (hexadecanoyl-CoA) (EC 1.3.99.3, 1.3.8.9, 1.3.99.-, 1.3.3.6, 1.3.8.8, 1.3.8.7), encoded by fadE.
- (S)-3-Hydroxyhexadecanoyl-CoA <-> H2O + Trans-Hexadec-2-enoyl-CoA in the cytosol. 3-hydroxyacyl-CoA dehydratase (3-hydroxyhexadecanoyl-CoA) (EC 4.2.1.17, 4.2.1.74), encoded by fadB or fadJ.
- Hexadecenoyl-CoA (n-C16:1CoA) -> Trans-Hexadec-2-enoyl-CoA in the cytosol. 3-cis-2-trans-enoyl-CoA isomerase (EC 5.3.3.8), encoded by fadB.
- Octadecenoyl-CoA (n-C18:1CoA) -> Trans-Octadec-2-enoyl-CoA in the cytosol. 3-cis-2-trans-enoyl-CoA isomerase (EC 5.3.3.8), encoded by fadB.
- Tetradecenoyl-CoA (n-C14:1CoA) -> Trans-Tetradec-2-enoyl-CoA in the cytosol. 3-cis-2-trans-enoyl-CoA isomerase (EC 5.3.3.8), encoded by fadB.
- Acetyl-CoA + Tetradecanoyl-CoA (n-C14:0CoA) <-> 3-Oxohexadecanoyl-CoA + CoA in the cytosol. Acetyl-CoA C-acyltransferase (tetradecanoyl-CoA) (r) (EC 2.3.1.9, 2.3.1.16, 2.3.1.155), encoded by fadI or fadA.
- 3-Oxohexadecanoyl-CoA + H+ + NADH <-> (S)-3-Hydroxyhexadecanoyl-CoA + NAD+ in the cytosol. 3-hydroxyacyl-CoA dehydrogenase (3-oxohexadecanoyl-CoA) (EC 1.1.1.35, 1.1.1.211), encoded by fadB or fadJ.
- (S)-3-Hydroxyhexadecanoyl-CoA + NAD+ -> 3-Oxohexadecanoyl-CoA + H+ + NADH in the cytosol. 3-hydroxyacyl-CoA dehydrogenase (3-oxohexadecanoyl-CoA) (EC 1.1.1.35, 1.1.1.211), encoded by fadB or fadJ.
- 3-Oxohexadecanoyl-CoA + CoA -> Acetyl-CoA + Tetradecanoyl-CoA (n-C14:0CoA) in the cytosol. 3-ketoacyl-CoA thiolase, encoded by fadA or fadI.
- Acetyl-CoA + ATP + Bicarbonate -> ADP + H+ + Malonyl CoA + Phosphate in the cytosol. Acetyl-CoA carboxylase (EC 6.4.1.2), encoded by Y7U_RS00935 and Y7U_RS12130 and Y7U_RS16865 and Y7U_RS16870.
- Acyl carrier protein + Malonyl CoA <-> CoA + Malonyl-[acyl-carrier protein] in the cytosol. Malonyl-CoA-ACP transacylase (EC 2.3.1.85, 2.3.1.86, 2.3.1.0, 2.3.1.39, 2.3.1.-), encoded by Y7U_RS05710 and Y7U_RS05700.
- Acetyl-ACP + H+ + Malonyl-[acyl-carrier protein] -> Acyl carrier protein + Acetoacetyl-ACP + CO2 in the cytosol. Beta-ketoacyl-ACP synthase (EC 2.3.1.180, 2.3.1.85, 2.3.1.86, 2.3.1.179, 2.3.1.-, 2.3.1.41), encoded by Y7U_RS12165 or Y7U_RS05715.
- Acyl carrier protein + Acetyl-CoA <-> Acetyl-ACP + CoA in the cytosol. Acetyl-CoA ACP transacylase (EC 2.3.1.180, 2.3.1.85, 2.3.1.86, 2.3.1.179, 2.3.1.-, 2.3.1.38, 2.3.1.41), encoded by Y7U_RS05710 and Y7U_RS05695.
- Acetyl-CoA + H+ + Malonyl-[acyl-carrier protein] -> Acetoacetyl-ACP + CO2 + CoA in the cytosol. Beta-ketoacyl-ACP synthase (2) (EC 2.3.1.180), encoded by Y7U_RS05695.
- H+ + Malonyl-[acyl-carrier protein] -> Acetyl-ACP + CO2 in the cytosol. Malonyl-ACP decarboxylase (EC 4.1.1.87), encoded by Y7U_RS12165.
- 2 Acetyl-CoA <-> Acetoacetyl-CoA + CoA in the cytosol. Acetyl-CoA C-acetyltransferase (EC 2.3.1.9), encoded by Y7U_RS11645 or fadI or fadA.
- Acetoacetyl-CoA + H+ + NADH <-> (S)-3-Hydroxybutanoyl-CoA + NAD+ in the cytosol. 3-hydroxyacyl-CoA dehydrogenase (acetoacetyl-CoA) (EC 1.1.1.35), encoded by fadB or fadJ.
- (S)-3-Hydroxybutanoyl-CoA <-> Crotonoyl-CoA + H2O in the cytosol. 3-hydroxyacyl-CoA dehydratase (3-hydroxybutanoyl-CoA) (EC 4.2.1.150, 4.2.1.17, 4.2.1.55), encoded by fadB or fadJ.
- Butanoyl-CoA + FAD <-> Crotonoyl-CoA + FADH2 in the cytosol. Acyl-CoA dehydrogenase (butanoyl-CoA) (EC 1.3.99.3, 1.3.8.1, 1.3.99.-, 1.3.3.6, 1.3.8.7), encoded by fadE.
- (S)-3-Hydroxybutanoyl-CoA + NAD+ -> Acetoacetyl-CoA + H+ + NADH in the cytosol. 3-hydroxyacyl-CoA dehydrogenase (acetoacetyl-CoA) (EC 1.1.1.35), encoded by fadB or fadJ.
- Acetoacetyl-CoA + CoA -> 2 Acetyl-CoA in the cytosol. 3-ketoacyl-CoA thiolase (EC 2.3.1.9), encoded by fadI or fadA.
- Acetyl-CoA + Butanoyl-CoA <-> 3-Oxohexanoyl-CoA + CoA in the cytosol. Acetyl-CoA C-acyltransferase (butanoyl-CoA) (r) (EC 2.3.1.9, 2.3.1.16), encoded by fadI or fadA.
- 3-Oxohexanoyl-CoA + H+ + NADH <-> (S)-3-Hydroxyhexanoyl-CoA + NAD+ in the cytosol. 3-hydroxyacyl-CoA dehydrogenase (3-oxohexanoyl-CoA) (EC 1.1.1.35, 1.1.1.211), encoded by fadB or fadJ.
- (S)-3-Hydroxyhexanoyl-CoA <-> H2O + Trans-Hex-2-enoyl-CoA in the cytosol. 3-hydroxyacyl-CoA dehydratase (3-hydroxyhexanoyl-CoA) (EC 4.2.1.17, 4.2.1.74), encoded by fadB or fadJ.
- FAD + Hexanoyl-CoA (n-C6:0CoA) <-> FADH2 + Trans-Hex-2-enoyl-CoA in the cytosol. Acyl-CoA dehydrogenase (hexanoyl-CoA) (EC 1.3.99.3), encoded by fadE.
- (S)-3-Hydroxyhexanoyl-CoA + NAD+ -> 3-Oxohexanoyl-CoA + H+ + NADH in the cytosol. 3-hydroxyacyl-CoA dehydrogenase (3-oxohexanoyl-CoA) (EC 1.1.1.35, 1.1.1.211), encoded by fadB or fadJ.
- 3-Oxohexanoyl-CoA + CoA -> Acetyl-CoA + Butanoyl-CoA in the cytosol. 3-ketoacyl-CoA thiolase, encoded by fadA or fadI.
- Acetyl-CoA + Hexanoyl-CoA (n-C6:0CoA) <-> 3-Oxooctanoyl-CoA + CoA in the cytosol. Acetyl-CoA C-acyltransferase (hexanoyl-CoA) (r) (EC 2.3.1.9), encoded by fadI or fadA.
- 3-Oxooctanoyl-CoA + H+ + NADH <-> (S)-3-Hydroxyoctanoyl-CoA + NAD+ in the cytosol. 3-hydroxyacyl-CoA dehydrogenase (3-oxooctanoyl-CoA) (EC 1.1.1.35, 1.1.1.211), encoded by fadB or fadJ.
- (S)-3-Hydroxyoctanoyl-CoA <-> H2O + Trans-Oct-2-enoyl-CoA in the cytosol. 3-hydroxyacyl-CoA dehydratase (3-hydroxyoctanoyl-CoA) (EC 4.2.1.17, 4.2.1.74), encoded by fadB or fadJ.
- FAD + Octanoyl-CoA (n-C8:0CoA) <-> FADH2 + Trans-Oct-2-enoyl-CoA in the cytosol. Acyl-CoA dehydrogenase (octanoyl-CoA) (EC 1.3.99.3, 1.3.99.-, 1.3.3.6, 1.3.8.8, 1.3.8.7), encoded by fadE.
- (S)-3-Hydroxyoctanoyl-CoA + NAD+ -> 3-Oxooctanoyl-CoA + H+ + NADH in the cytosol. 3-hydroxyacyl-CoA dehydrogenase (3-oxooctanoyl-CoA) (EC 1.1.1.35, 1.1.1.211), encoded by fadJ or fadB.
- 3-Oxooctanoyl-CoA + CoA -> Acetyl-CoA + Hexanoyl-CoA (n-C6:0CoA) in the cytosol. 3-ketoacyl-CoA thiolase, encoded by fadI or fadA.
- Acetyl-CoA + Octanoyl-CoA (n-C8:0CoA) <-> 3-Oxodecanoyl-CoA + CoA in the cytosol. Acetyl-CoA C-acyltransferase (octanoyl-CoA) (r) (EC 2.3.1.9, 2.3.1.16), encoded by fadI or fadA.
- 3-Oxodecanoyl-CoA + H+ + NADH <-> (S)-3-Hydroxydecanoyl-CoA + NAD+ in the cytosol. 3-hydroxyacyl-CoA dehydrogenase (3-oxodecanoyl-CoA) (EC 1.1.1.35, 1.1.1.211), encoded by fadB or fadJ.
- (S)-3-Hydroxydecanoyl-CoA <-> Trans-Dec-2-enoyl-CoA + H2O in the cytosol. 3-hydroxyacyl-CoA dehydratase (3-hydroxydecanoyl-CoA) (EC 4.2.1.17, 4.2.1.74), encoded by fadB or fadJ.
- Decanoyl-CoA (n-C10:0CoA) + FAD <-> Trans-Dec-2-enoyl-CoA + FADH2 in the cytosol. Acyl-CoA dehydrogenase (decanoyl-CoA) (EC 1.3.99.3), encoded by fadE.
- (S)-3-Hydroxydecanoyl-CoA + NAD+ -> 3-Oxodecanoyl-CoA + H+ + NADH in the cytosol. 3-hydroxyacyl-CoA dehydrogenase (3-oxodecanoyl-CoA) (EC 1.1.1.35, 1.1.1.211), encoded by fadB or fadJ.
- 3-Oxodecanoyl-CoA + CoA -> Acetyl-CoA + Octanoyl-CoA (n-C8:0CoA) in the cytosol. 3-ketoacyl-CoA thiolase, encoded by fadI or fadA.
- Acetyl-CoA + Decanoyl-CoA (n-C10:0CoA) <-> 3-Oxododecanoyl-CoA + CoA in the cytosol. Acetyl-CoA C-acyltransferase (decanoyl-CoA) (r) (EC 2.3.1.9), encoded by fadI or fadA.
- 3-Oxododecanoyl-CoA + H+ + NADH <-> (S)-3-Hydroxydodecanoyl-CoA + NAD+ in the cytosol. 3-hydroxyacyl-CoA dehydrogenase (3-oxododecanoyl-CoA) (EC 1.1.1.35, 1.1.1.211), encoded by fadB or fadJ.
- (S)-3-Hydroxydodecanoyl-CoA <-> Trans-Dodec-2-enoyl-CoA + H2O in the cytosol. 3-hydroxyacyl-CoA dehydratase (3-hydroxydodecanoyl-CoA) (EC 4.2.1.17, 4.2.1.74), encoded by fadB or fadJ.
- Dodecanoyl-CoA (n-C12:0CoA) + FAD <-> Trans-Dodec-2-enoyl-CoA + FADH2 in the cytosol. Acyl-CoA dehydrogenase (dodecanoyl-CoA) (EC 1.3.99.3, 1.3.99.-, 1.3.3.6, 1.3.8.8, 1.3.8.7), encoded by fadE.
- (S)-3-Hydroxydodecanoyl-CoA + NAD+ -> 3-Oxododecanoyl-CoA + H+ + NADH in the cytosol. 3-hydroxyacyl-CoA dehydrogenase (3-oxododecanoyl-CoA) (EC 1.1.1.35, 1.1.1.211), encoded by fadB or fadJ.
- 3-Oxododecanoyl-CoA + CoA -> Acetyl-CoA + Decanoyl-CoA (n-C10:0CoA) in the cytosol. 3-ketoacyl-CoA thiolase, encoded by fadI or fadA.
- Acetyl-CoA + Dodecanoyl-CoA (n-C12:0CoA) <-> 3-Oxotetradecanoyl-CoA + CoA in the cytosol. Acetyl-CoA C-acyltransferase (dodecanoyl-CoA) (r) (EC 2.3.1.9, 2.3.1.16), encoded by fadI or fadA.
- 3-Oxotetradecanoyl-CoA + H+ + NADH <-> (S)-3-Hydroxytetradecanoyl-CoA + NAD+ in the cytosol. 3-hydroxyacyl-CoA dehydrogenase (3-oxotetradecanoyl-CoA) (EC 1.1.1.35, 1.1.1.211), encoded by fadB or fadJ.
- (S)-3-Hydroxytetradecanoyl-CoA + NAD+ -> 3-Oxotetradecanoyl-CoA + H+ + NADH in the cytosol. 3-hydroxyacyl-CoA dehydrogenase (3-oxotetradecanoyl-CoA) (EC 1.1.1.35, 1.1.1.211), encoded by fadB or fadJ.
- 3-Oxotetradecanoyl-CoA + CoA -> Acetyl-CoA + Dodecanoyl-CoA (n-C12:0CoA) in the cytosol. 3-ketoacyl-CoA thiolase, encoded by fadA or fadI.
- 3-Oxooctadecanoyl-CoA + CoA <-> Acetyl-CoA + Palmitoyl-CoA (n-C16:0CoA) in the cytosol. Acetyl-CoA acyltransferase (hexadecanoyl-CoA), (r), encoded by fadI or fadA.
- 3-Oxooctadecanoyl-CoA + H+ + NADH <-> (S)-3-Hydroxyoctadecanoyl-CoA + NAD+ in the cytosol. 3-hydroxyacyl-CoA dehydrogenase (3-oxooctadecanoyl-CoA), peroxisomal (EC 1.1.1.35), encoded by fadB or fadJ.
- (S)-3-Hydroxyoctadecanoyl-CoA + NAD+ -> 3-Oxooctadecanoyl-CoA + H+ + NADH in the cytosol. 3-hydroxyacyl-CoA dehydrogenase (3-oxooctadecanoyl-CoA) (EC 1.1.1.35), encoded by fadB or fadJ.
- 3-Oxooctadecanoyl-CoA + CoA -> Acetyl-CoA + Palmitoyl-CoA (n-C16:0CoA) in the cytosol. Acetyl-CoA acyltransferase (hexadecanoyl-CoA), (r), encoded by fadA or fadI.

Subsystem: Membrane Lipid Metabolism